5,6,7,8-tetrahydromethanopterin biosynthesis in Pyrococcus abyssi (strain GE5 / Orsay)

Class: Cofactor biosynthesis

Member: GTP cyclohydrolase MptA, gene mptA (PYRAB03480), UniProt Q9V1S9, EC 3.5.4.39
  GTP + H2O = 7,8-dihydroneopterin 2',3'-cyclic phosphate + formate + diphosphate + H(+) [RHEA:25860]
  Cofactors: Fe(2+)
  Function: Converts GTP to 7,8-dihydro-D-neopterin 2',3'-cyclic phosphate, the first intermediate in the biosynthesis of coenzyme methanopterin.
  Evidence for the pathway: by sequence model
